Relations of Homo sapiens OR6C6 in Comparative Toxicogenomics Database, through Pathway Commons

OR6C6 is affected by aflatoxin B1 [PMID 27153756]; benzo[a]pyrene [PMID 27901495].